A mathematical model

Compartments: PLASMA_space_MEMBRANE (size 1); NUCLEUS (size 1); EXTRACELLULAR_space_SPACE (size 1); CYTOSOL (size 1); default (size 1)

Species
- citrulline: symbol s_id_glyph_n0_n4; simple molecule; in CYTOSOL; initial 0; CHEBI:18211. Name: citrulline Synonyms: 2-Amino-5-uredovaleric acid, Cit, Citrullin, Citrulline, DL-2-amino-5-ureidovaleric acid, N(5)-(aminocarbonyl)-DL-ornithine, N(5)-(aminocarbonyl)ornithine, N(5)-carbamoyl-DL-ornithine, citrulina, dl-citrulline
- arginino_minus_succcinate: symbol s_id_glyph_n0_n10; simple molecule; in CYTOSOL; initial 0
- ASL: symbol s_id_glyph_n0_n20; protein; in CYTOSOL; initial 0; Ensembl ENSG00000126522; hgnc 746; GeneID 435; UniProt P04424 ASL; refseq NM_000048; hgnc ASL. Symbol: ASL Name: argininosuccinate lyase Synonyms: ASAL HGNC_ID: 746 EntrezGene_ID: 435 RefSeq_ID: NM_000048
- NO [CYTOSOL]: symbol s_id_glyph_n0_n7; simple molecule; initial 0
- fumarate: symbol s_id_glyph_n0_n2; simple molecule; in CYTOSOL; initial 0; CHEBI:29806. Name: fumarate(2-) Synonyms: (2E)-but-2-enedioate, (E)-2-butenedioic acid, ion(2-), FUMARATE, fumarate
- arginine [CYTOSOL]: symbol s_id_glyph_n0_n6; simple molecule; initial 0; CHEBI:29016. Name: arginine Synonyms: 2-Amino-5-guanidinovaleric acid, 2-amino-5-(carbamimidamido)pentanoic acid, 2-amino-5-guanidinopentanoic acid, Arginin, Arginine, Harg
- CaM: symbol s_id_glyph_n0_n18; protein; in CYTOSOL; initial 0
- NO [EXTRACELLULAR_space_SPACE]: symbol s_id_glyph_n3_n2; simple molecule; initial 0
- IFNG: symbol s_id_glyph_n3_n0; protein; in EXTRACELLULAR_space_SPACE; initial 0
- IRF1 [CYTOSOL]: symbol s_id_glyph_n0_n1; protein; initial 0; GeneID 3659; hgnc 6116; hgnc IRF1; refseq NM_002198; UniProt P10914 IRF1; Ensembl ENSG00000125347. Symbol: IRF1 Name: interferon regulatory factor 1 Synonyms: MAR HGNC_ID: 6116 EntrezGene_ID: 3659 RefSeq_ID: NM_002198
- O2: symbol s_id_glyph_n0_n5; simple molecule; in CYTOSOL; initial 0; CHEBI:27140. Name: triplet dioxygen Synonyms: (O2)(..), (O2)(2.), O2(2.), triplet molecular oxygen
- aspartate: symbol s_id_glyph_n0_n3; simple molecule; in CYTOSOL; initial 0; CHEBI:72314. Name: aspartate salt Synonyms: L-aspartate salt, aspartate
- IRF1 [NUCLEUS]: symbol s_id_glyph_n1_n7; protein; initial 0; GeneID 3659; hgnc 6116; hgnc IRF1; refseq NM_002198; UniProt P10914 IRF1; Ensembl ENSG00000125347. Symbol: IRF1 Name: interferon regulatory factor 1 Synonyms: MAR HGNC_ID: 6116 EntrezGene_ID: 3659 RefSeq_ID: NM_002198
- arginine [EXTRACELLULAR_space_SPACE]: symbol s_id_glyph_n3_n1; simple molecule; initial 0; CHEBI:29016. Name: arginine Synonyms: 2-Amino-5-guanidinovaleric acid, 2-amino-5-(carbamimidamido)pentanoic acid, 2-amino-5-guanidinopentanoic acid, Arginin, Arginine, Harg
- iNOS [CYTOSOL]: symbol s_id_glyph_n0_n8; rna; initial 0
- STAT1 [CYTOSOL]: symbol s_id_glyph_n0_n12; protein; initial 0
- iNOS [CYTOSOL]: symbol s_id_glyph_n0_n16; protein; initial 0
- iNOS [NUCLEUS]: symbol s_id_glyph_n1_n6; gene; initial 0
- IFNGR [PLASMA_space_MEMBRANE]: symbol s44; complex; initial 0
- IFNGR [PLASMA_space_MEMBRANE]: symbol s46; complex; initial 0
- CAM:INOS: symbol s47; complex; in CYTOSOL; initial 0
- s48: degraded; in CYTOSOL; initial 0
- s49: degraded; in CYTOSOL; initial 0
- s50: degraded; in NUCLEUS; initial 0
- ASS1: symbol s_id_glyph_n0_n21; protein; in CYTOSOL; initial 0
- IFNGR [PLASMA_space_MEMBRANE]: symbol s54; complex; initial 0
- STAT1 (phosphorylated, phosphorylated) [CYTOSOL]: symbol s60; protein; initial 0
- STAT1 (phosphorylated, phosphorylated) [CYTOSOL]: symbol s61; protein; initial 0
- STAT1 (phosphorylated, phosphorylated) [NUCLEUS]: symbol s62; protein; initial 0
- IRF1 [NUCLEUS]: symbol s63; gene; initial 0
- IRF1 [NUCLEUS]: symbol s64; rna; initial 0
- s65: degraded; in NUCLEUS; initial 0
- IRF1 [CYTOSOL]: symbol s66; rna; initial 0
- iNOS [NUCLEUS]: symbol s67; rna; initial 0

Reactions
1. glyph_n15: arginine [CYTOSOL] + O2 => citrulline + NO [CYTOSOL]
   catalyst: CAM:INOS
2. glyph_n24: CaM + iNOS [CYTOSOL] (protein) => CAM:INOS
3. glyph_n25: IFNGR [PLASMA_space_MEMBRANE] (s46) + IFNG => IFNGR [PLASMA_space_MEMBRANE] (s54)
4. glyph_n18: NO [CYTOSOL] => NO [EXTRACELLULAR_space_SPACE]
5. glyph_n23: citrulline + aspartate => arginino_minus_succcinate
   catalyst: ASS1
6. glyph_n16: arginino_minus_succcinate => arginine [CYTOSOL] + fumarate
   catalyst: ASL
7. glyph_n12: IRF1 [CYTOSOL] (protein) => IRF1 [NUCLEUS] (protein)
8. glyph_n17: arginine [EXTRACELLULAR_space_SPACE] => arginine [CYTOSOL]
9. re12: IFNGR [PLASMA_space_MEMBRANE] (s54) => IFNGR [PLASMA_space_MEMBRANE] (s44)
   stimulator: IFNGR [PLASMA_space_MEMBRANE] (s54)
10. re13: STAT1 [CYTOSOL] => STAT1 (phosphorylated, phosphorylated) [CYTOSOL] (s60)
   stimulator: IFNGR [PLASMA_space_MEMBRANE] (s44)
11. re14: STAT1 (phosphorylated, phosphorylated) [CYTOSOL] (s60) => STAT1 (phosphorylated, phosphorylated) [CYTOSOL] (s61)
12. re15: STAT1 (phosphorylated, phosphorylated) [CYTOSOL] (s61) => STAT1 (phosphorylated, phosphorylated) [NUCLEUS]
13. re16: s65 => IRF1 [NUCLEUS] (RNA)
   trigger (required activator)s: STAT1 (phosphorylated, phosphorylated) [NUCLEUS], IRF1 [NUCLEUS] (gene)
14. re17: IRF1 [NUCLEUS] (RNA) => IRF1 [CYTOSOL] (RNA)
15. re18: s48 => IRF1 [CYTOSOL] (protein)
   trigger (required activator): IRF1 [CYTOSOL] (RNA)
16. re19: s49 => iNOS [CYTOSOL] (protein)
   trigger (required activator): iNOS [CYTOSOL] (RNA)
17. re20: iNOS [NUCLEUS] (RNA) => iNOS [CYTOSOL] (RNA)
18. re21: s50 => iNOS [NUCLEUS] (RNA)
   trigger (required activator)s: IRF1 [NUCLEUS] (protein), iNOS [NUCLEUS] (gene)

This is F007_inos_SBGNv02 (SBML model, repository disease-maps/disease-maps.github.io).



[SquareCompartment:glyph_n1] CellDesigner requires thickness to be at least: 2.5 [SquareCompartment:glyph_n3] CellDesigner requires thickness to be at least: 2.5 [SquareCompartment:glyph_n2] CellDesigner requires thickness to be at least: 2.5 [SquareCompartment:glyph_n0] CellDesigner requires thickness to be at least: 2.5